Reaction: Phenol + 4-Methylumbelliferone sulfate <-> Phenol sulfate + 4-Methylumbelliferone (SABIO-RK)

Escherichia coli: aryl-sulfate sulfotransferase (EC 2.8.2.22), assT (Q8FDI4). Source: A structural and biochemical basis for PAPS-independent sulfuryl transfer by aryl sulfotransferase from uropathogenic Escherichia coli (PMID 19036922).
  - 4-Methylumbelliferone sulfate + Phenol => 4-Methylumbelliferone + Phenol sulfate; rate law Ping Pong Bi Bi; recombinant; pH 8, 25 °C; Km(4-Methylumbelliferone sulfate) 4.45e-05 ± 7.2e-06 M, kcat 48.6 ± 0.5 s^-1, concentration(unknown compound) 1e-08 M, Km(Phenol) 0.00135 ± 0.00019 M, Vmax 4.86e-07 ± 4.6e-08 M s^-1, concentration(Phenol) 5e-06 to 0.01 M, concentration(4-Methylumbelliferone sulfate) 1e-05 to 0.00016 M, Ki(Phenol) 0.00113 ± 0.00022 M